Organism: Homo sapiens
Source: DisGeNet, disease

Members (3):
- COL4A3, COL4A4, MYH9

Category: Alport Syndrome, Autosomal Recessive